EC 1.13.11.33: arachidonate 15-lipoxygenase (BRENDA) (part 6 of 9)
Reaction: arachidonate + O2 = (5Z,8Z,11Z,13E)-(15S)-15-hydroperoxyicosa-5,8,11,13-tetraenoate

Walther, M.; Roffeis, J.; Jansen, C.; Anton, M.; Ivanov, I.; Kuhn, H. Structural basis for pH-dependent alterations of reaction specificity of vertebrate lipoxygenase isoforms (2009), Biochim. Biophys. Acta, 1791, 827-835.
Organisms: Homo sapiens, Mus musculus, Oryctolagus cuniculus
Substrates and products: arachidonate + O2 -> (5Z,8Z,11Z,13E)-(15S)-15-hydroperoxyicosa-5,8,11,13-tetraenoate [Mus musculus]; arachidonate + O2 -> (5Z,8Z,11Z,13E)-(15S)-15-hydroperoxyicosa-5,8,11,13-tetraenoate (product: 15-H(p)ETE is the major reaction product independent of the pH) [Oryctolagus cuniculus]; arachidonate + O2 -> (5Z,8Z,11Z,13E)-(15S)-15-hydroperoxyicosa-5,8,11,13-tetraenoate (product: 15-H(p)ETE is the major reaction product of 15-LOX-2 and 12/15-LOX independent of the pH) [Homo sapiens]; 15-LOX-2 does not oxygenate (5Z,8Z,11Z,14Z)-nonadeca-5,8,11,14-tetraene-1,19-dioic acid at various pH [Homo sapiens]
Metals and ions: Fe [Oryctolagus cuniculus]
Activators (+): positional specificity of wild-type 15-LOX-2 does hardly depend on the pH of the reaction buffer. The pH sensitivity can be induced by introduction of a His at the active site [Homo sapiens]
Inhibitors (-): physico-chemical state of the substrate and the complex equilibrium between fatty acid monomers, acid soaps and micelles may impact the reaction specificity of LOX-isoforms [Homo sapiens, Mus musculus]; pH alterations in the near physiological range impact the iron content of LOX and thus the catalytic activity [Oryctolagus cuniculus]
Source tissue: skin [Mus musculus]
Variants: D602Y (15-LOX-2 mutant shows a similar pH-profile as the wild-type enzyme) [Homo sapiens]; D602Y/V603H (a strong shift of the pH profile of 15-LOX-2 mutant towards more acidic values) [Homo sapiens]; V603H (a strong shift of the pH profile of 15-LOX-2 mutant towards more acidic values. 15-H(p)ETE is the major oxygenation product at pH 8) [Homo sapiens]
pH optimum: 8-9 (pH-optimum of 15-LOX-2 for arachidonic acid oxygenation) [Homo sapiens]
pH range: 6-9.5 (pH 6 about 50% of maximal activity, pH 9.5 about 60% of maximal activity) [Homo sapiens]
Storage: -80°C, 10% glycerol [Mus musculus, Homo sapiens, Oryctolagus cuniculus]
Cloning: ligated into the pQE-9 plasmid and expressed as N-terminal His-tag fusion protein in Escherichia coli (XL-1 Blue) [Mus musculus, Oryctolagus cuniculus]; LOX isoforms ligated into the pQE-9 plasmid and expressed as N-terminal His-tag fusion protein in Escherichia coli (XL-1 Blue) [Homo sapiens]
Purification: on Ni column [Mus musculus, Homo sapiens, Oryctolagus cuniculus]
Names used: 12/15-LOX [Mus musculus, Homo sapiens, Oryctolagus cuniculus]; 15-lipoxygenase [Mus musculus]; 15-lipoxygenase-2 [Homo sapiens]; 15-LOX-1 [Homo sapiens]; 15-LOX-2 [Homo sapiens]

Jacquot, C.; Peng, S.; van der Donk, W.A. Kinetic isotope effects in the oxidation of arachidonic acid by soybean lipoxygenase-1 (2008), Bioorg. Med. Chem. Lett., 18, 5959-5962.
Organisms: Glycine max
Substrates and products: arachidonate + O2 -> (5Z,8Z,11Z,13E)-(15S)-15-hydroperoxyicosa-5,8,11,13-tetraenoate
Metals and ions: Fe
kcat: 97 s-1 for arachidonic acid
kcat/KM: 8 mM-1 s-1 for arachidonic acid
Names used: 15-lipoxygenase

Yang, Q.; Feng, Y.; Schultz, C.J.; Li, X.A.; Wu, H.; Wang, D. Synergistic effect of 15-lipoxygenase 2 and radiation in killing head-and-neck cancer (2008), Cancer Gene Ther., 15, 323-330.
Organisms: Homo sapiens
Activators (+): radiation-induced upregulation of 15-LOX-2 and 15(S)-hydroxyeicosatetranoic acid by a dose of 4 Gy in head-and-neck cancer cells
Function: physiological function (radiation-induced upregulation of 15-LOX-2 results in significant induction of apoptosis in head-and-neck cancer cells and and enhances killing effect of radiotherapy in head-and-neck cancer. The enzyme inhibits tumor growth through the effect of its main metabolite 15(S)-hydroxyeicosatetranoic acid on PPARgamma signaling pathway)
Localisation: cytoplasm; nucleus
Source tissue: 15-LOX-2 is almost undetectable in parental head-and-neck cancer cell lines FaDu and UMSCC-1
Cloning: radiation-inducible 15-LOX-2 expression vector in which the full-length 15-LOX-2 cDNA is inserted downstream the recombinant Egr-1 promoter (pEgr-LOX2-GFP) and transfected in head-and-neck cancer cells
Application: medicine (15-LOX-2 may be a potential target in radiation-targeted therapy of head-and-neck cancer)
Names used: 15-lipoxygenase 2; 15-LOX-2

Mochizuki, N.; Kwon, Y. 15-Lipoxygenase-1 in the vasculature: Expanding roles in angiogenesis (2008), Circ. Res., 102, 143-145.
Organisms: Homo sapiens, Oryctolagus cuniculus
Function: physiological function (15-LO-1 plays active roles in vascular remodeling, the progression of atherosclerosis and angiogenesis. The PC-3 prostate cancer cell line, which overexpresses 15-LO-1, secretes high levels of vascular endothelial growth factor and enhances tumor growth and angiogenesis as compared with the parental PC-3 cell lines. Angiogenesis and tumor formation is inhibited in transgenic mice overexpressing 15-LO-1 in endothelial cells under the control of preproendothelin promoter. Potential role of 15-LO-1 in regulating endothelium-derived NO, the expression level and activity of 15-LO-1 in endothelial cells may act as a potential NO barometer by modulating the level of eNOS enzyme and bioactive free NO in endothelial cells. 15-LO-1 in human endothelial cells can inhibit angiogenesis and vascular permeability by removing free NO, and its activity can in turn be modulated by the cytoplasmic NO level) [Homo sapiens]; physiological function (is a regulator of angiogenesis, antiangiogenic action in skeletal muscle system. 15-LO-1 significantly decreases all angiogenic effects induced by vascular endothelial growth factor-A and placental growth factor, including capillary perfusion, vascular permeability, vasodilatation, and the increase in capillary number) [Oryctolagus cuniculus]
Expression: up-regulated (induction by interleukin-4 and interleukin-13) [Homo sapiens]
Source tissue: endothelial cell [Homo sapiens]; PC-3 cell [Homo sapiens]; skeletal muscle [Oryctolagus cuniculus]; vasculature [Homo sapiens]
Cloning: transgenic mice overexpressing 15-LO-1 [Homo sapiens]
Names used: 15-lipoxygenase-1 [Homo sapiens, Oryctolagus cuniculus]; 15-LO-1 [Homo sapiens, Oryctolagus cuniculus]

Vörös, K.; Feussner, I.; Kühn, H.; Lee, J.; Graner, A.; Löbler, M.; Parthier, B.; Wasternack, C. Characterization of a methyljasmonate-inducible lipoxygenase from barley (Hordeum vulgare cv. Salome) leaves (1998), Eur. J. Biochem., 251, 36-44.
Organisms: Hordeum vulgare
Protein: LOX2.1 (P93184) (cv. Salome)
Substrates and products: arachidonate + O2 -> (5Z,8Z,11Z,13E,15S)-15-hydroperoxyicosa-5,8,11,13-tetraenoate (product: ratio of (5Z,8Z,11Z,13E,15S)-15-hydroperoxyicosa-5,8,11,13-tetraenoate to (5Z,8Z,11Z,13E,15R)-15-hydroperoxyicosa-5,8,11,13-tetraenoate is 92:8); the enzyme also converts linoleate to (9Z,11E,13S)-13-hydroperoxy-11,13-octadecadienoate
Source tissue: leaf
Subunits: x * 106000, calculated from sequence
Molecular weight: 106000 Da (x * 106000, calculated from sequence)
pH optimum: 7
Temperature optimum: 25 °C (assay at)
Cloning: expression in Escherichia coli
Names used: LOX2:Hv:1

Claesson, H.E.; Griffiths, W.J.; Brunnstroem, A.; Schain, F.; Andersson, E.; Feltenmark, S.; Johnson, H.A.; Porwit, A.; Sjoeberg, J.; Bjoerkholm, M. Hodgkin Reed-Sternberg cells express 15-lipoxygenase-1 and are putative producers of eoxins in vivo: novel insight into the inflammatory features of classical Hodgkin lymphoma (2008), FEBS J., 275, 4222-4234.
Organisms: Homo sapiens
Substrates and products: arachidonate + O2 -> (5Z,8Z,11Z,13E)-(15S)-15-hydroperoxyicosa-5,8,11,13-tetraenoate
Metals and ions: Ca2+ (in the presence of Ca2+, with or without calcium ionophore, the majority of 15-LO-1 is found in the membrane fraction, although significant amounts are also detected in the supernatant fraction); Mg2+ (in the presence of Mg2+, with or without calcium ionophore, the majority of 15-LO-1 is found in the membrane fraction, although significant amounts are also detected in the supernatant fraction)
Function: physiological function (the expression of 15-lipoxygenase-1 and the putative formation of eoxins by Hodgkin Reed-Sternberg cells in vivo are likely to contribute to the inflammatory features of Hodgkin lymphoma)
Localisation: cytosol (main distribution); membrane (the enzyme translocates to the membrane upon calcium challenge. In the presence of Ca2+/Mg2+, with or without calcium ionophore, the majority of 15-LO-1 is present in the membrane fraction)
Source tissue: eosinophil; L-428 cell; macrophage; high expression in L-1236 cells (Hodgkin Reed-Sternberg cells), present in HDLM2 cells and KMH2 cells
Cloning: 15-LO-1 expressed in Sf 9 cells
Names used: 15-lipoxygenase-1; 15-LO-1

Yoo, H.; Jeon, B.; Jeon, M.S.; Lee, H.; Kim, T.Y. Reciprocal regulation of 12- and 15-lipoxygenases by UV-irradiation in human keratinocytes (2008), FEBS Lett., 582, 3249-3253.
Organisms: Homo sapiens
Function: physiological function (15-LOX metabolites (15(S)-hydroxyeicosatetraenoic acid, 15-hydroxyeicosatrienoic acid or 13(S)-hydroxyoctadecadienoic acid) can inhibit insulin-like growth factor II-induced 12-LOX expression and keratinocytes proliferation)
Expression: up-regulated (level of 15-LOX expression is dose-dependently induced by UVA and UVB-irradiation. Psoralen plus ultraviolet A, UVA-photochemotherapy significantly increases 15-LOX expression)
Source tissue: HaCaT cell; keratinocyte
Application: medicine (interruption of 12-LOX catalytic activity and the 12-hydroxyeicosatetraenoic acid signaling pathway by increasing 15-LOX metabolites may be a promising target for psoriasis therapies)
Names used: 12/15-lipoxygenase; 12/15-LOX; 15-lipoxygenase; 15-LOX

Middleton, M.K.; Zukas, A.M.; Rubinstein, T.; Kinder, M.; Wilson, E.H.; Zhu, P.; Blair, I.A.; Hunter, C.A.; Pure, E. 12/15-lipoxygenase-dependent myeloid production of interleukin-12 is essential for resistance to chronic toxoplasmosis (2009), Infect. Immun., 77, 5690-5700.
Organisms: Mus musculus, Mus musculus C57BL/6
Protein: C57BL/6 mice [Mus musculus, Mus musculus C57BL/6]
Substrates and products: arachidonate + O2 -> (5Z,8Z,11Z,13E)-(15S)-15-hydroperoxyicosa-5,8,11,13-tetraenoate [Mus musculus, Mus musculus C57BL/6]
Inhibitors (-): PD146176 (selective inhibitor of 12/15-LOX, macrophages treated with PD146176 elaborate reduced levels of interleukin-12 in response to Toxoplasma gondii antigen) [Mus musculus]
Function: physiological function (12/15-LOX is a critical mediator of the chronic type 1 inflammatory response. Evolution of the immune response to Toxoplasma gondii is accompanied by an increasing requirement for 12/15-LOX mediated signaling. Although 12/15-LOX deficient mice are resistant to acute Toxoplasma gondii infection, 80% of 12/15-LOX-deficient mice die during chronic toxoplasmosis, compared to no deaths in wild-type controls. The enhanced susceptibility of 12/15-LOX-deficient mice to chronic toxoplasmosis is associated with reduced production of IL-12 and gamma interferon (IFN-gamma) that is not evident during acute infection. Ex vivo IFN-gamma production by 12/15-LOX-deficient splenocytes can be rescued by the addition of recombinant IL-12. 12/15-LOX does not play a role in macrophage killing of Toxoplasma gondii in vitro) [Mus musculus]
Expression: up-regulated (12/15-LOX activity is enhanced during chronic, but not acute, toxoplasmosis) [Mus musculus]
Source tissue: brain (12/15-LOX is selectively enhanced in the periphery, 12/15-LOX-expressing myeloid cells are enriched in the brain during chronic toxoplasmosis) [Mus musculus]; macrophage (12/15-LOX is a macrophage-selective regulator of interleukin-12 production) [Mus musculus]
Names used: 12/15-lipoxygenase [Mus musculus]; 12/15-LOX [Mus musculus]

Zhu, H.; Glasgow, W.; George, M.D.; Chrysovergis, K.; Olden, K.; Roberts, J.D.; Eling, T. 15-lipoxygenase-1 activates tumor suppressor p53 independent of enzymatic activity (2008), Int. J. Cancer, 123, 2741-2749.
Organisms: Homo sapiens
Substrates and products: arachidonate + O2 -> (5Z,8Z,11Z,13E)-(15S)-15-hydroperoxyicosa-5,8,11,13-tetraenoate
Function: physiological function (15-LOX-1 induces phosphorylation of tumor suppressor p53 independent of enzymatic activity. HCT-116 cells transiently transfected with either native or mutant 15-LOX-1 show an increase in p53 phosphorylation and an increase in the expression of downstream genes. 15-LOX-1 interacts with, and binds to, DNA-dependent protein kinase, which causes an approximate 3fold enhancement in kinase activity, resulting in increased p53 phosphorylation at Ser15)
Expression: up-regulated (interleukin-4 increases the expression of 15-LOX-1 and of downstream targets of p53)
Source tissue: A-549 cell
Variants: H361L (is devoid of enzymatic activity, can induce phosphorylation of p53 as the wild-type)
Cloning: pcDNA3.1(1) vector carrying native or mutant 15-LOX-1 expressed in HCT-116 cells
Names used: 15-lipoxygenase-1; 15-LOX-1

Tang, Y.; Wang, M.T.; Chen, Y.; Yang, D.; Che, M.; Honn, K.V.; Akers, G.D.; Johnson, S.R.; Nie, D. Downregulation of vascular endothelial growth factor and induction of tumor dormancy by 15-lipoxygenase-2 in prostate cancer (2009), Int. J. Cancer, 124, 1545-1551.
Organisms: Homo sapiens
Function: physiological function (15-LOX-2 increases cell cycle arrest at G0/G1 phase. Injected into athymic nu/nu mice, prostate cancer cells with 15-LOX-2 expression can still form palpable tumors without significant changes in tumorigenicity. But, the tumors with 15-LOX-2 expression grow significantly slower than those derived from vector controls and are kept dormant for a long period of time. Increase in cell death in tumors derived from prostate cancer cells with 15- LOX-2 expression. 15-LOX-2 suppresses vascular endothelial growth factor A gene expression and sustains tumor dormancy in prostate cancer)
Source tissue: is absent in prostate cancer cells
Cloning: expressed as a fusion protein with GFP (pEGFP-15LOX-2) in DU145 and PC-3 cells
Application: medicine (15-LOX-2 is a negative regulator of tumor growth via downregulating angiogenesis)
Names used: 15-lipoxygenase-2; 15-LOX-2

Dioszeghy, V.; Rosas, M.; Maskrey, B.H.; Colmont, C.; Topley, N.; Chaitidis, P.; Kuehn, H.; Jones, S.A.; Taylor, P.R.; ODonnell, V.B. 12/15-Lipoxygenase regulates the inflammatory response to bacterial products in vivo (2008), J. Immunol., 181, 6514-6524.
Organisms: Mus musculus, Mus musculus C57BL/6
Protein: C57BL/6 mice [Mus musculus, Mus musculus C57BL/6]
Function: physiological function (endogenous 12/15-LOX defines the resident peritoneal macrophage population and regulates both the recruitment of monocytes/peritoneal macrophage and cytokine response to bacterial products in vivo) [Mus musculus]
Source tissue: macrophage (12/15-LOX is expressed by 95% of resident peritoneal CD11bhigh cells, with the remaining 5% being 12/15-LOX-. 12/15-LOX+ cells are phenotypically defined by high F4/80, SR-A, and Siglec1 expression, and enhanced IL-10 and G-CSF generation. In contrast, 12/15-LOX- cells are a dendritic cell population. Resident peritoneal macrophage numbers are significantly increased in 12/15-LOX-/- mice, suggesting alterations in migratory trafficking or cell differentiation in vivo) [Mus musculus]
Names used: 12/15-lipoxygenase [Mus musculus]; 12/15-LOX [Mus musculus]

Jacquot, C.; McGinley, C.M.; Plata, E.; Holman, T.R.; van der Donk, W.A. Synthesis of 11-thialinoleic acid and 14-thialinoleic acid, inhibitors of soybean and human lipoxygenases (2008), Org. Biomol. Chem., 6, 4242-4252.
Organisms: Homo sapiens
Substrates and products: arachidonate + O2 -> (6E,8Z,11Z,14Z)-(5S)-5-hydroperoxyicosa-6,8,11,14-tetraenoate; linoleate + O2 -> (9Z,11E)-(13S)-13-hydroperoxyoctadeca-9,11-dienoate
Metals and ions: Fe
Activators (+): 13-hydroperoxy-octadecadienoic acid
Inhibitors (-): 11-thialinoleic acid (is a noncompetitive inhibitor of 15-lipoxygenase-1 with respect to arachidonate or linoleic acid as substrates. Presence of inhibitor does not alter the product distribution for 15-lipoxygenase-1. It does not change the regioselectivity of 15-lipoxygenase-1)
KM: 0.005 mM for arachidonate; 0.0062 mM for linoleic acid
Source tissue: reticulocyte
Storage: -80°C, 10-20% glycerol
Cloning: expressed with hexa-His tags
Purification: by one step Ni2+ affinity chromatography, more than 90% pure
Names used: 12/15-LO; 15-lipoxygenase-1; 15-LO-1

Lang, I.; Feussner, I. Oxylipin formation in Nostoc punctiforme (PCC73102) (2007), Phytochemistry, 68, 1120-1127.
Organisms: Nostoc punctiforme
Protein: Npun_F6548 (B2IZG6) (PCC73102)
Substrates and products: arachidonate + O2 -> (5Z,8Z,11Z,13E)-(15S)-15-hydroperoxyicosa-5,8,11,13-tetraenoate; the enzyme also converts linoleate to (9Z,11E,13S)-13-hydroperoxy-11,13-octadecadienoate, alpha-linolenate to (9Z,11E,13S,15Z)-13-hydroperoxy-9,11,15-octadecatrienoate and gamma-linolenate to (6Z,9Z,11E,13S)-13-hydroperoxy-6,9,11-octadecatrienoate
Subunits: x * 70891, calculated from sequence
Molecular weight: 70891 Da (x * 70891, calculated from sequence)

Sears, D.D.; Miles, P.D.; Chapman, J.; Ofrecio, J.M.; Almazan, F.; Thapar, D.; Miller, Y.I. 12/15-lipoxygenase is required for the early onset of high fat diet-induced adipose tissue inflammation and insulin resistance in mice (2009), PLoS ONE, 4, e7250.
Organisms: Mus musculus, Mus musculus C57BL6
Protein: C57Bl6 mice [Mus musculus, Mus musculus C57BL6]
Function: physiological function (12/15LO expression increases chemokine production. 12/15LO mediates early stages of adipose tissue inflammation and whole body insulin resistance induced by high fat feeding. Adipose tissue from high fat diet-fed 12/15LO KO mice is not infiltrated by macrophages and does not display any increase in the inflammatory markers compared to adipose tissue from normal chow-fed mice. 12/15LO KO mice exhibit no high fat diet-induced change in insulin-stimulated glucose disposal rate or hepatic glucose output. Insulin-stimulated Akt phosphorylation in muscle tissue from high fat diet-fed mice is significantly greater in 12/15LO KO mice than in wild-type mice) [Mus musculus]
Names used: 12/15-lipoxygenase [Mus musculus]; 12/15LO [Mus musculus]

Claesson, H.E. On the biosynthesis and biological role of eoxins and 15-lipoxygenase-1 in airway inflammation and Hodgkin lymphoma (2009), Prostaglandins Other Lipid Mediat., 89, 120-125.
Organisms: Homo sapiens, Mus musculus, Oryctolagus cuniculus, Sus scrofa
Substrates and products: arachidonate + O2 -> (5Z,8Z,11Z,13E)-(15S)-15-hydroperoxyicosa-5,8,11,13-tetraenoate [Oryctolagus cuniculus]; arachidonate + O2 -> (5Z,8Z,11Z,13E)-(15S)-15-hydroperoxyicosa-5,8,11,13-tetraenoate (product: main product is 12(S)-hydroxyeicosatetranoic acid) [Mus musculus]; arachidonate + O2 -> (5Z,8Z,11Z,13E)-(15S)-15-hydroperoxyicosa-5,8,11,13-tetraenoate (product: product ratio is 9 to 1) [Homo sapiens]; 12/15-LO can catalyse the formation of EXC4 [Sus scrofa]
Activators (+): mannitol (osmotic activation of nasal tissue with mannitol activates 15-LO-1 leading to increased amounts of 15(S)-hydroxyeicosatetranoic acid in nasal lavage, and the levels of 15(S)-hydroxyeicosatetranoic acid are associated with nasal symptoms) [Homo sapiens]
Inhibitors (-): glucocorticoid (inhibits induction in monocytes) [Homo sapiens]; interferon-gamma (inhibits induction in monocytes) [Homo sapiens]
Function: physiological function (pathophysiological role of the enzyme in airway inflammation and atherosclerosis. Role in cell differentiation and importance for maturation of erythrocytes and degradation of cell organells. Role in neoplasia such as prostate cancer and colon carcinoma cells) [Homo sapiens]; physiological function (pathophysiological role of the enzyme in respiratory inflammation. Mice deficient of 12/15-LO have an attenuated allergic airway inflammation compared to wild type controls) [Mus musculus]
Expression: up-regulated (allergen challenge up-regulates the expression of 12/15-LO in airway epithelial cells in mice. Interleukin-4 and interleukin-13 are inducers) [Mus musculus]; up-regulated (increased expression and activity of 15-LO-1 in the respiratory tissue from asthma patients. Patients with chronic obstructive pulmonary disease also display an increased expression of 15-LO-1 in bronchial biopsies. Interleukin-4 and interleukin-13 are inducers) [Homo sapiens]
Localisation: membrane (enzyme is translocated to the membrane upon calcium challenge) [Homo sapiens]
Source tissue: alveolar macrophage (medium expression) [Homo sapiens]; colonic cancer cell (low expression) [Homo sapiens]; dendritic cell (medium expression) [Homo sapiens]; endothelial cell (low expression) [Homo sapiens]; eosinophil [Sus scrofa]; eosinophil (high expression) [Homo sapiens]; epithelial cell (airway) [Mus musculus]; epithelial cell (airway, high expression in airway epithelial cells, medium expression in cornea epithelial cells) [Homo sapiens]; fibroblast (low expression) [Homo sapiens]; mast cell (medium expression) [Homo sapiens]; high expression in L-1236 cells (Hodgkin ReedSternberg cells), low expression in seminal fluid [Homo sapiens]; neutrophil (low expression) [Homo sapiens]; prostate cancer cell (low expression) [Homo sapiens]; reticulocyte [Oryctolagus cuniculus]; reticulocyte (medium expression) [Homo sapiens]; synovial cell (low expression) [Homo sapiens]
Application: drug development (15-LO-1 is an attractive pharmacological target for treatment of inflammatory respiratory diseases like asthma, rhinitis and chronic obstructive pulmonary disease) [Homo sapiens]
Names used: 12/15-LO [Mus musculus, Sus scrofa]; 15-lipoxygenase [Oryctolagus cuniculus]; 15-lipoxygenase-1 [Homo sapiens]; 15-LO-1 [Homo sapiens]

Bhattacharya, S.; Mathew, G.; Jayne, D.G.; Pelengaris, S.; Khan, M. 15-lipoxygenase-1 in colorectal cancer: a review (2009), Tumour Biol., 30, 185-199.
Organisms: Homo sapiens, Mus musculus, Rattus norvegicus
Substrates and products: arachidonate + O2 -> (5Z,8Z,11Z,13E)-(15S)-15-hydroperoxyicosa-5,8,11,13-tetraenoate (both 15-LOX-1 and -2) [Homo sapiens]; linoleic acid + O2 -> 13-S-hydroxyoctadecadienoic acid (both 15-LOX-1, 15-LOX-2 reacts with linoleic acid poorly) [Homo sapiens]
Inhibitors (-): anthraquinone [Homo sapiens]; baicalein [Homo sapiens]; caffeic acid (specific inhibitor of 15-LOX-1) [Homo sapiens]; esculetin [Homo sapiens]; GATA-6 (inhibits non-steroidal anti-inflammatory drugs-induced transcription of 15-LOX-1 in colorectal cancer cells) [Homo sapiens]; 15-LOX-1 can be inactivated by epigenetic silencing, hypermethylation of the CpG islands of the 15-LOX-1 promoter results in its reduced transcription in cancers, e.g. lymphomas, lung, prostate and cervix cancers. Brominated phenol esters are potent 15-LOX-1 inhibitors [Homo sapiens]; nor-dihydro-guaiaretic acid [Homo sapiens]; quercetin [Homo sapiens]
Function: metabolism (shifting linoleic acid metabolism from 15-LOX-1 to COX-2 is procarcinogenic) [Homo sapiens]; physiological function (15-LOX-1 promotes mitogenic response to epidermal growth factor in fibroblasts and NaBT-induced apoptosis in colon cancer cells. Non-steroidal anti-inflammatory drugs-induced apoptosis mediated by 15-LOX-1/GATA-6 in colon cancer) [Homo sapiens]; physiological function (inhibits tumour growth and metastasis. Enzyme promotes atherosclerosis and can inhibit growth and spread of lung (Lewis lung carcinoma model) and breast (mouse mammary adenocarcinoma model) cancer cells) [Mus musculus]
Expression: up-regulated (demethylation of DNA in some cell lines increases 15-LOX-1 expression. Increased levels of 15-LOX-1 are associated with downregulation of GATA-6 in Caco-2 colon cancer cells treated with sodium butyrate to induce cell differentiation and apoptosis. Activation of the cGMP-PKG system can induce the cellular expression of 15-LOX-1 in SW-480 colon cancer cells. 5-aza-2-deoxycytidine increases 15-LOX-1 expression. Interleukin-4 upregulates the 15-LOX-1 gene in HTB-38 and Caco-2 human colorectal cancer cell lines. Interleukin-13 upregulates the 15-LOX-1 gene in HTB-38 and Caco-2 human colorectal cancer cell lines) [Homo sapiens]
Localisation: cytoplasm (15-LOX-1, in epithelial cells within the tumour and surrounding normal tissue) [Homo sapiens]; 15-LOX-1, in the stroma of fibroblasts [Homo sapiens]
Source tissue: Caco-2 cell [Homo sapiens]; colon (15-LOX-1 but not 15-LOX-2) [Homo sapiens]; cornea (15-LOX-2) [Homo sapiens]; eosinophil (15-LOX-1) [Homo sapiens]; epithelium (of the tracheobronchial tree, 15-LOX-1) [Homo sapiens]; fibroblast (15-LOX-1) [Homo sapiens]; IEC-6 cell [Rattus norvegicus]; lung (15-LOX-2) [Homo sapiens]; 15-LOX-1 and -2 are preferentially expressed in normal tissue, present in HTB-38 cells [Homo sapiens]; is preferentially expressed in normal tissue [Mus musculus]; prostate (15-LOX-2) [Homo sapiens]; reticulocyte (15-LOX-1) [Homo sapiens]; skin (15-LOX-1 and 15-LOX-2) [Homo sapiens]; SW-480 cell [Homo sapiens]
Cloning: HCT-116 and LoVo cells transfected with 15-LOX-1 vector [Homo sapiens]; transgenic mice models overexpressing 15-LOX in endothelial cells [Mus musculus]
Application: medicine (15-LOX-1 and its metabolites (13-S-hydroxyoctadecadienoic acid and 15-S-hydroxyeicosatetraenoic acid) have anti-carcinogenic effects in colorectal cancer. 15-LOX-1 is possibly of prognostic value in stage IV colon cancer survival) [Homo sapiens]; medicine (has anti-carcinogenic effects in colorectal cancer) [Mus musculus]
Names used: 12/15-LOX [Mus musculus, Homo sapiens]; 15-lipoxygenase-1 [Homo sapiens]; 15-LOX-1 [Homo sapiens, Rattus norvegicus]; 15-LOX-2 [Homo sapiens]; Alox15 [Mus musculus]; reticulocyte-type of 15-LOX-1 [Homo sapiens]

Whent, M.; Ping, T.; Kenworthy, W.; Yu, L.L. High-throughput assay for detection of soybean lipoxygenase-1 (2010), J. Agric. Food Chem., 58, 12602-12607.
Organisms: Glycine max
Substrates and products: linoleate + O2 -> ?
Names used: 15-lipoxygenase type 1; lipoxygenase-1; LOX-1

Andreou, A.; Goebel, C.; Hamberg, M.; Feussner, I. A bisallylic mini-lipoxygenase from cyanobacterium Cyanothece sp. that has an iron as cofactor (2010), J. Biol. Chem., 285, 14178-14186.
Organisms: Crocosphaera subtropica ATCC 51142, Crocosphaera subtropica ATCC 51142 PCC 8801
Protein: PCC8801_3106 (B7JX99) [Crocosphaera subtropica ATCC 51142, Crocosphaera subtropica ATCC 51142 PCC 8801]
Substrates and products: 1,2-diarachidonoylglycerophosphocholine + O2 -> ? [Crocosphaera subtropica ATCC 51142, Crocosphaera subtropica ATCC 51142 PCC 8801]; arachidonic acid + O2 -> 13-hydroperoxyeicosatetraenoic acid + (5Z,8Z,11R,12E,14Z)-11-hydroperoxyicosa-5,8,12,14-tetraenoic acid + (5Z,8E,11Z,13E,15S)-15-hydroperoxyicosa-5,8,11,13-tetraenoic acid [Crocosphaera subtropica ATCC 51142, Crocosphaera subtropica ATCC 51142 PCC 8801]; linoleate + O2 -> (9Z,11R,12Z)-11-hydroperoxyoctadeca-9,12-dienoate + (9Z,11E,13S)-13-hydroperoxyoctadeca-9,11-dienoate + (9R,10E,12Z)-9-hydroperoxyoctadeca-10,12-dienoate (product: (9Z,11R,12Z)-11-hydroperoxyoctadeca-9,12-dienoate is the primary product) [Crocosphaera subtropica ATCC 51142, Crocosphaera subtropica ATCC 51142 PCC 8801]; linolenate + O2 -> 11-hydroperoxyoctadecatrienoic acid + 9-hydroperoxyoctadecatrienoic acid + 13-hydroperoxyoctadecatrienoic acid [Crocosphaera subtropica ATCC 51142, Crocosphaera subtropica ATCC 51142 PCC 8801]; incubation of the enzyme with [(11S)-2H]-linoleic acid leads to the formation of hydroperoxides that have lost the deuterium label, thus suggesting that LOX2 catalyzes antarafacial oxygenation as opposed to the mechanism of manganese lipoxygenase [Crocosphaera subtropica ATCC 51142, Crocosphaera subtropica ATCC 51142 PCC 8801]
Metals and ions: Fe2+ (LOX2 contains iron with an iron to protein ratio of 45%) [Crocosphaera subtropica ATCC 51142]
Molecular weight: 65000 Da (SDS-PAGE) [Crocosphaera subtropica ATCC 51142]
pH optimum: 9.3 [Crocosphaera subtropica ATCC 51142]
pH range: 6-10 [Crocosphaera subtropica ATCC 51142]
Cloning: expressed in Escherichia coli BL21 Star cells [Crocosphaera subtropica ATCC 51142]
Purification: HisTrap column chromatography, gel filtration [Crocosphaera subtropica ATCC 51142]
Names used: LOX2 [Crocosphaera subtropica ATCC 51142]

Rai, G.; Kenyon, V.; Jadhav, A.; Schultz, L.; Armstrong, M.; Jameson, J.B.; Hoobler, E.; Leister, W.; Simeonov, A.; Holman, T.R.; Maloney, D.J. Discovery of potent and selective inhibitors of human reticulocyte 15-lipoxygenase-1 (2010), J. Med. Chem., 53, 7392-7404.
Organisms: Homo sapiens
Natural substrates and products: arachidonate + O2 -> (5Z,8Z,11Z,13E)-(15S)-15-hydroperoxyeicosa-5,8,11,13-tetraenoate
Inhibitors (-): 2-([4-[(4-fluorobenzyl)oxy]butyl]sulfanyl)-5-(naphthalen-1-yl)-1,3,4-oxadiazole; 4-((5-(naphthalen-1-yl)-1,3,4-oxadiazol-2-ylthio)butyl)-4-fluorobenzoate; 4-((5-(naphthalen-1-yl)-1,3,4-oxadiazol-2-ylthio)methyl)-benzyl-4-fluorobenzoate; 4-(5-(1H-indol-2-yl)-1,3,4-oxadiazol-2-ylthio)but-2-ynyl-4-fluorobenzoate; 4-(5-(2-chlorophenyl)-1,3,4-oxadiazol-2-ylthio)but-2-ynyl-4-fluorobenzoate; 4-(5-(2-fluorophenyl)-1,3,4-oxadiazol-2-ylthio)but-2-ynyl-4-fluorobenzoate; 4-(5-(2-methoxyphenyl)-1,3,4-oxadiazol-2-ylthio)but-2-ynyl-4-fluorobenzoate; 4-(5-(3-fluorophenyl)-1,3,4-oxadiazol-2-ylthio)but-2-ynyl-4-fluorobenzoate; 4-(5-(3-hydroxynaphthalen-2-yl)-1,3,4-oxadiazol-2-ylthio)-but-2-ynyl-4-fluorobenzoate (low solubility); 4-(5-(4-chlorophenyl)-1,3,4-oxadiazol-2-ylthio)but-2-ynyl-4-fluorobenzoate; 4-(5-(4-fluorophenyl)-1,3,4-oxadiazol-2-ylthio)but-2-ynyl-4-fluorobenzoate; 4-(5-(furan-2-yl)-1,3,4-oxadiazol-2-ylthio)but-2-ynyl-4-fluorobenzoate; 4-(5-(naphthalen-1-yl)-1,3,4-oxadiazol-2-ylamino)but-2-ynyl-thiophene-2-carboxylate; 4-(5-(naphthalen-1-yl)-1,3,4-oxadiazol-2-ylthio)but-2-yn-1-ol; 4-(5-(naphthalen-1-yl)-1,3,4-oxadiazol-2-ylthio)but-2-ynyl-1H-indole-4-carboxylate; 4-(5-(naphthalen-1-yl)-1,3,4-oxadiazol-2-ylthio)but-2-ynyl-benzofuran-2-carboxylate; 4-(5-(naphthalen-1-yl)-1,3,4-oxadiazol-2-ylthio)but-2-ynyl-thiophene-2-carboxylate; 4-(5-(naphthalen-1-yl)-1,3,4-thiadiazol-2-ylthio)but-2-ynyl-thiophene-2-carboxylate (low solubility); 4-(5-(quinolin-5-yl)-1,3,4-oxadiazol-2-ylthio)but-2-ynyl-4-fluorobenzoate; 4-(5-(thiophen-2-yl)-1,3,4-oxadiazol-2-ylthio)but-2-ynyl-4-fluorobenzoate; 4-(5-phenyl-1,3,4-oxadiazol-2-ylthio)but-2-ynyl-4-fluorobenzoate; 4-[[5-(naphthalen-1-yl)-1,3,4-oxadiazol-2-yl]sulfanyl]but-2-yn-1-yl 1-benzothiophene-2-carboxylate; 4-[[5-(naphthalen-1-yl)-1,3,4-oxadiazol-2-yl]sulfanyl]but-2-yn-1-yl 1-benzothiophene-3-carboxylate; 4-[[5-(naphthalen-1-yl)-1,3,4-oxadiazol-2-yl]sulfanyl]but-2-yn-1-yl 1H-imidazole-4-carboxylate; 4-[[5-(naphthalen-1-yl)-1,3,4-oxadiazol-2-yl]sulfanyl]but-2-yn-1-yl 2,4-difluorobenzoate; 4-[[5-(naphthalen-1-yl)-1,3,4-oxadiazol-2-yl]sulfanyl]but-2-yn-1-yl 2-fluorobenzoate; 4-[[5-(naphthalen-1-yl)-1,3,4-oxadiazol-2-yl]sulfanyl]but-2-yn-1-yl 2-fluoropyridine-3-carboxylate; 4-[[5-(naphthalen-1-yl)-1,3,4-oxadiazol-2-yl]sulfanyl]but-2-yn-1-yl 2-methoxybenzoate; 4-[[5-(naphthalen-1-yl)-1,3,4-oxadiazol-2-yl]sulfanyl]but-2-yn-1-yl 3,4,5-trichlorothiophene-2-carboxylate; 4-[[5-(naphthalen-1-yl)-1,3,4-oxadiazol-2-yl]sulfanyl]but-2-yn-1-yl 3,4,5-trifluorobenzoate; 4-[[5-(naphthalen-1-yl)-1,3,4-oxadiazol-2-yl]sulfanyl]but-2-yn-1-yl 3,4-difluorobenzoate; 4-[[5-(naphthalen-1-yl)-1,3,4-oxadiazol-2-yl]sulfanyl]but-2-yn-1-yl 3-(trifluoromethyl)benzoate; 4-[[5-(naphthalen-1-yl)-1,3,4-oxadiazol-2-yl]sulfanyl]but-2-yn-1-yl 3-chloro-1-benzothiophene-2-carboxylate; 4-[[5-(naphthalen-1-yl)-1,3,4-oxadiazol-2-yl]sulfanyl]but-2-yn-1-yl 3-chlorothiophene-2-carboxylate; 4-[[5-(naphthalen-1-yl)-1,3,4-oxadiazol-2-yl]sulfanyl]but-2-yn-1-yl 3-fluorobenzoate; 4-[[5-(naphthalen-1-yl)-1,3,4-oxadiazol-2-yl]sulfanyl]but-2-yn-1-yl 4-(difluoromethoxy)benzoate; 4-[[5-(naphthalen-1-yl)-1,3,4-oxadiazol-2-yl]sulfanyl]but-2-yn-1-yl 4-(methylsulfonyl)benzoate; 4-[[5-(naphthalen-1-yl)-1,3,4-oxadiazol-2-yl]sulfanyl]but-2-yn-1-yl 4-(triazan-2-yl)benzoate; 4-[[5-(naphthalen-1-yl)-1,3,4-oxadiazol-2-yl]sulfanyl]but-2-yn-1-yl 4-(trifluoromethoxy)benzoate; 4-[[5-(naphthalen-1-yl)-1,3,4-oxadiazol-2-yl]sulfanyl]but-2-yn-1-yl 4-(trifluoromethyl)benzoate; 4-[[5-(naphthalen-1-yl)-1,3,4-oxadiazol-2-yl]sulfanyl]but-2-yn-1-yl 4-bromobenzoate; 4-[[5-(naphthalen-1-yl)-1,3,4-oxadiazol-2-yl]sulfanyl]but-2-yn-1-yl 4-chloro-3-(trifluoromethyl)benzoate; 4-[[5-(naphthalen-1-yl)-1,3,4-oxadiazol-2-yl]sulfanyl]but-2-yn-1-yl 4-[(trifluoromethyl)sulfanyl]benzoate; 4-[[5-(naphthalen-1-yl)-1,3,4-oxadiazol-2-yl]sulfanyl]but-2-yn-1-yl benzoate; 4-[[5-(naphthalen-1-yl)-1,3,4-oxadiazol-2-yl]sulfanyl]but-2-yn-1-yl cyclobutanecarboxylate; 4-[[5-(naphthalen-1-yl)-1,3,4-oxadiazol-2-yl]sulfanyl]but-2-yn-1-yl cyclopentanecarboxylate
Inhibitors (-): 4-[[5-(naphthalen-1-yl)-1,3,4-oxadiazol-2-yl]sulfanyl]but-2-yn-1-yl cyclopropanecarboxylate; 4-[[5-(naphthalen-1-yl)-1,3,4-oxadiazol-2-yl]sulfanyl]but-2-yn-1-yl furan-2-carboxylate; 4-[[5-(naphthalen-1-yl)-1,3,4-oxadiazol-2-yl]sulfanyl]but-2-yn-1-yl naphthalene-2-carboxylate; 4-[[5-(naphthalen-1-yl)-1,3,4-oxadiazol-2-yl]sulfanyl]but-2-yn-1-yl thiophene-3-carboxylate; 4-[[5-(naphthalen-1-yl)-1,3,4-oxadiazol-2-yl]sulfanyl]butyl 4-fluorobenzoate; 4-[[5-(naphthalen-2-yl)-1,3,4-oxadiazol-2-yl]sulfanyl]but-2-yn-1-yl 4-fluorobenzoate; 4-{[5-(naphthalen-1-yl)-1,3,4-oxadiazol-2-yl]sulfanyl}but-2-yn-1-yl 4-chlorobenzoate; 4-{[5-(naphthalen-1-yl)-1,3,4-oxadiazol-2-yl]sulfanyl}but-2-yn-1-yl 4-fluorobenzoate; 4-{[5-(naphthalen-1-yl)-1,3,4-oxadiazol-2-yl]sulfanyl}but-2-yn-1-yl 4-methoxybenzoate; 6-[[5-(naphthalen-1-yl)-1,3,4-oxadiazol-2-yl]sulfanyl]-1-phenylhexan-1-one (low solubility); N-(4-(5-(naphthalen-1-yl)-1,3,4-oxadiazol)-2-ylthio)but-2-ynyl-thiophene-2-carboxamide
Ki: 0.00001 mM for 4-{[5-(naphthalen-1-yl)-1,3,4-oxadiazol-2-yl]sulfanyl}but-2-yn-1-yl 4-fluorobenzoate (apparent value, Ki above 0.00001 mM, in 25 mM HEPES buffer (pH 7.5), 0.01% (v/v) Triton X-100, at 23°C); 0.00001 mM for 4-{[5-(naphthalen-1-yl)-1,3,4-oxadiazol-2-yl]sulfanyl}but-2-yn-1-yl 4-chlorobenzoate (apparent value, Ki above 0.00001 mM, in 25 mM HEPES buffer (pH 7.5), 0.01% (v/v) Triton X-100, at 23°C); 0.00001 mM for 4-{[5-(naphthalen-1-yl)-1,3,4-oxadiazol-2-yl]sulfanyl}but-2-yn-1-yl 4-methoxybenzoate (apparent value, Ki above 0.00001 mM, in 25 mM HEPES buffer (pH 7.5), 0.01% (v/v) Triton X-100, at 23°C); 0.00001 mM for 4-(5-(3-fluorophenyl)-1,3,4-oxadiazol-2-ylthio)but-2-ynyl-4-fluorobenzoate (apparent value, Ki above 0.00001 mM, in 25 mM HEPES buffer (pH 7.5), 0.01% (v/v) Triton X-100, at 23°C); 0.00001 mM for 4-(5-(4-fluorophenyl)-1,3,4-oxadiazol-2-ylthio)but-2-ynyl-4-fluorobenzoate (apparent value, Ki above 0.00001 mM, in 25 mM HEPES buffer (pH 7.5), 0.01% (v/v) Triton X-100, at 23°C); 0.00001 mM for 4-(5-(4-chlorophenyl)-1,3,4-oxadiazol-2-ylthio)but-2-ynyl-4-fluorobenzoate (apparent value, Ki above 0.00001 mM, in 25 mM HEPES buffer (pH 7.5), 0.01% (v/v) Triton X-100, at 23°C); 0.00001 mM for 4-[[5-(naphthalen-1-yl)-1,3,4-oxadiazol-2-yl]sulfanyl]but-2-yn-1-yl 3,4,5-trichlorothiophene-2-carboxylate (Ki less than 0.00001 mM, apparent value, in 25 mM HEPES buffer (pH 7.5), 0.01% (v/v) Triton X-100, at 23°C); 0.00001 mM for 4-[[5-(naphthalen-1-yl)-1,3,4-oxadiazol-2-yl]sulfanyl]but-2-yn-1-yl 3-chlorothiophene-2-carboxylate (Ki less than 0.00001 mM, apparent value, in 25 mM HEPES buffer (pH 7.5), 0.01% (v/v) Triton X-100, at 23°C); 0.00001 mM for 4-[[5-(naphthalen-1-yl)-1,3,4-oxadiazol-2-yl]sulfanyl]but-2-yn-1-yl thiophene-3-carboxylate (Ki less than 0.00001 mM, apparent value, in 25 mM HEPES buffer (pH 7.5), 0.01% (v/v) Triton X-100, at 23°C); 0.00001 mM for 4-[[5-(naphthalen-1-yl)-1,3,4-oxadiazol-2-yl]sulfanyl]but-2-yn-1-yl cyclopentanecarboxylate (Ki less than 0.00001 mM, apparent value, in 25 mM HEPES buffer (pH 7.5), 0.01% (v/v) Triton X-100, at 23°C); 0.00001 mM for 4-[[5-(naphthalen-1-yl)-1,3,4-oxadiazol-2-yl]sulfanyl]but-2-yn-1-yl 2-fluoropyridine-3-carboxylate (Ki less than 0.00001 mM, apparent value, in 25 mM HEPES buffer (pH 7.5), 0.01% (v/v) Triton X-100, at 23°C); 0.00001 mM for 4-[[5-(naphthalen-1-yl)-1,3,4-oxadiazol-2-yl]sulfanyl]but-2-yn-1-yl 1-benzothiophene-2-carboxylate (Ki less than 0.00001 mM, apparent value, in 25 mM HEPES buffer (pH 7.5), 0.01% (v/v) Triton X-100, at 23°C); 0.00001 mM for 4-[[5-(naphthalen-1-yl)-1,3,4-oxadiazol-2-yl]sulfanyl]but-2-yn-1-yl 1-benzothiophene-3-carboxylate (Ki less than 0.00001 mM, apparent value, in 25 mM HEPES buffer (pH 7.5), 0.01% (v/v) Triton X-100, at 23°C); 0.00001 mM for 4-[[5-(naphthalen-1-yl)-1,3,4-oxadiazol-2-yl]sulfanyl]but-2-yn-1-yl benzoate (Ki less than 0.00001 mM, apparent value, in 25 mM HEPES buffer (pH 7.5), 0.01% (v/v) Triton X-100, at 23°C); 0.00001 mM for 4-[[5-(naphthalen-1-yl)-1,3,4-oxadiazol-2-yl]sulfanyl]but-2-yn-1-yl 2-fluorobenzoate (Ki less than 0.00001 mM, apparent value, in 25 mM HEPES buffer (pH 7.5), 0.01% (v/v) Triton X-100, at 23°C); 0.00001 mM for 4-[[5-(naphthalen-1-yl)-1,3,4-oxadiazol-2-yl]sulfanyl]but-2-yn-1-yl 3-fluorobenzoate (Ki less than 0.00001 mM, apparent value, in 25 mM HEPES buffer (pH 7.5), 0.01% (v/v) Triton X-100, at 23°C); 0.00001 mM for 4-[[5-(naphthalen-1-yl)-1,3,4-oxadiazol-2-yl]sulfanyl]but-2-yn-1-yl 2,4-difluorobenzoate (Ki less than 0.00001 mM, apparent value, in 25 mM HEPES buffer (pH 7.5), 0.01% (v/v) Triton X-100, at 23°C); 0.00001 mM for 4-[[5-(naphthalen-1-yl)-1,3,4-oxadiazol-2-yl]sulfanyl]but-2-yn-1-yl 3,4-difluorobenzoate (Ki less than 0.00001 mM, apparent value, in 25 mM HEPES buffer (pH 7.5), 0.01% (v/v) Triton X-100, at 23°C); 0.00001 mM for 4-[[5-(naphthalen-1-yl)-1,3,4-oxadiazol-2-yl]sulfanyl]but-2-yn-1-yl 4-bromobenzoate (Ki less than 0.00001 mM, apparent value, in 25 mM HEPES buffer (pH 7.5), 0.01% (v/v) Triton X-100, at 23°C)